Organism: Homo sapiens
Source: Exocarta, tissue

Members (4):
1. CD24, CD63, EPCAM, MUC1

Category: Epidermoid cancer cells